Data on one enzyme class from the literature (BRENDA) (part 8 of 11)
Reaction: ATP + sphinganine = ADP + sphinganine 1-phosphate
Reaction and mechanism in Mus musculus: ATP + a sphingoid base = ADP + a sphingoid base 1-phosphate (catalytic mechanism, the catalytic domain contains the C1-C5 sequence stretches and the ATP-binding site) [Kee 2005]; ATP + a sphingoid base = ADP + a sphingoid base 1-phosphate (Asp177 in C4 domain of isozyme SK1a is important for sphingosine substrate recognition) [Yokota 2004]
Natural substrates and products in Mus musculus: ATP + sphinganine -> ADP + sphinganine 1-phosphate (involved in regulation of GTP cyclohydrolase I and 6(r)-5,6,7,8-tetrahydrobiopterin) [Vann 2002]; ATP + sphingosine -> ADP + sphingosine 1-phosphate (product: short-living product S1P is a bioactive lipid mediator in diverse cellular processes, e.g. regulation of cell differentiation, motility, and apoptosis both extracellularly via S1P family receptors and intracellularly) [Fukuda 2003]; ATP + D-erythro-sphingosine => ADP + D-erythro-sphingosine 1-phosphate [Kee 2005]; ATP + phytosphingosine => ADP + phytosphingosine 1-phosphate [Kee 2005]; ATP + sphinganine -> ADP + sphinganine 1-phosphate [Kee 2005, Billich 2003]; ATP + sphingosine => ADP + sphingosine 1-phosphate (product: sphingosine 1-phosphate is a potent bioactive sphingolipid, sphingolipid metabolism, overview) [Kee 2005]; the enzyme is involved in many cellular processes, e.g. mast cell activation during inflammation, immunoactivation via intracellular Ca2+ and receptor activation, angiogenesis and control of cell adhesion molecule expression, anti-apoptosis [Kee 2005]; ATP + sphingosine -> ADP + sphingosine 1-phosphate (involved in diverse biological functions) [Yokota 2004]; ATP + sphinganine -> ADP + sphinganine 1-phosphate (the lipid phosphate acts as a pleiotropic agent in cell signalling pathways, enzyme is involved in the sphingomyelid pathway, overview) [Baumruker 2005]; sphinganine 1-phosphate acts as an extracellular mediator by binding to specific members of the EDG-family of G-protein coupled receptors, and intracellularly as a messenger [Baumruker 2005]; ATP + sphingosine -> ADP + sphingosine 1-phosphate [Matsumoto 2005, Worrell 2019]; sphingosine kinase-mediated signalling plays a role in the innate and adaptive immune responses by altering migration of dendritic cells [Jung 2007a]; ATP + D-erythro-sphingosine -> ADP + D-erythro-sphingosine 1-phosphate [Baker 2013]
Substrates and products in Mus musculus: ATP + D-(+)-erythro-sphinganine -> ADP + D-(+)-erythro-sphinganine 1-phosphate [Liu 2000]; ATP + sphingosine -> ADP + sphingosine 1-phosphate (isozymes SPHK1 is about 100fold more active than isozyme SPHK2) [Fukuda 2003]; ATP + sphingosine => ADP + sphingosine 1-phosphate [Kee 2005, Leclerq 2006]; ATP + sphingosine -> ADP + sphingosine 1-phosphate [Yokota 2004, Billich 2003, Kono 2007, Jin 2007, Soldi 2007, Taha 2006a, Kihara 2006, Kusner 2007, Blondeau 2007, Kohno 2006, Kim 2007]; ATP + sphinganine -> ADP + sphinganine 1-phosphate [Baumruker 2005, Blondeau 2007]; no activity with ceramide [Baumruker 2005]; ATP + FTY720 -> ADP + FTY720 1-phosphate (immunomodulatory drug, high activity with isozyme SPHK2, lower activity with isozyme SPHK1) [Billich 2003]; ATP + (2R)-2-amino-2-[5-(4-octylphenyl)-1H-imidazol-2-yl]propan-1-ol -> ADP + (2R)-2-amino-2-[5-(4-octylphenyl)-1H-imidazol-2-yl]propyl dihydrogen phosphate (product: product is a sphingosine 1-phosphate receptor prodrug) [Foss 2009]; ATP + 2-amino-2-[4-(4-octylphenyl)-1,3-oxazol-2-yl]propan-1-ol -> ADP + 2-amino-2-[4-(4-octylphenyl)-1,3-oxazol-2-yl]propyl dihydrogen phosphate (product: product is a sphingosine 1-phosphate receptor prodrug) [Foss 2009]; ATP + 2-amino-2-[5-(4-octylphenyl)-1,2,4-oxadiazol-3-yl]propan-1-ol -> ADP + 2-amino-2-[5-(4-octylphenyl)-1,2,4-oxadiazol-3-yl]propyl dihydrogen phosphate (product: product is a sphingosine 1-phosphate receptor prodrug) [Foss 2009]
Cofactors in Mus musculus: ATP [Fukuda 2003, Kee 2005, Yokota 2004, Baumruker 2005, Billich 2003, Matsumoto 2005, Kono 2007, Jin 2007, Soldi 2007, Taha 2006a, Leclerq 2006, Kihara 2006, Kusner 2007, Blondeau 2007, Kohno 2006]
Metals and ions in Mus musculus: Ca2+ (Ca2+-dependent calmodulin binding of recombinant wild-type and mutant enzymes) [Yokota 2004]; Cu (high affinity copper-binding protein) [Soldi 2007]; K+ [Blondeau 2007]; Mg2+ (required) [Worrell 2019]
Activators (+) in Mus musculus: Calmodulin (Ca2+-dependent binding of recombinant wild-type and mutant enzymes) [Yokota 2004]; jasplakinolide (causes a 85% increase in SK activity) [Kusner 2007]; latrunculin B (causes a 38% increase in SK activity) [Kusner 2007]; N-(1,3-dihydroxyisopropyl)-2-hexyl-3-oxo-decanamide (i.e. K6PC-5, activates SphK in a dose-dependent manner. K6PC-5 induces mobilization in hairless mouse epidermis. Both dimethylsphingosine and dihydroxysphingosine, SphK inhibitors, and transfection of SphK1-siRNA blocks K6PC-5-induced increases in intracellular Ca2+ concentration) [Hong 2008]; lipopolysaccharide (increases Sk1 transcription which is accompanied by increased SK activity and generation of sphingosine 1-phosphate. Sphingosine 1-phosphate is able to cause increases in COX-2 and PGE2 levels in RAW cells) [Hammad 2008]
Inhibitors (-) in Mus musculus: KCl (IC50 200 mM) [Liu 2000]; N,N-dimethylsphingosine [Liu 2000, Kee 2005]; NaCl (IC50 200 mM) [Liu 2000]; Triton X-100 (above 0.005%) [Liu 2000]; DL-threo-dihydrosphingosine [Kee 2005]; erythro-dihydrosphingosine (0.025 mM, dose-dependent inhibition) [Kusner 2007]; bovine serum albumin [Blondeau 2007]; 2-(p-hydroxyanilino)-4-(p-chlorophenyl) thiazole (the inhibition of SPHK affects acute eosinophilic inflammation induced in antigen-challenged mouse model) [Nishiuma 2008]; N,N-dimethylsphingosine (the inhibition of SPHK affects acute eosinophilic inflammation induced in antigen-challenged mouse model) [Nishiuma 2008]; sphingosine kinase inhibitor can influence co-stimulatory molecules (CD40, CD80, CD86 and MHC class II) and cytokine production (IL-12 and IL-10) in murine bone marrow-derived dendritic cells. Sphingosine kinase inhibitor significantly inhibits co-stimulatory molecules in dendritic cells. Sphingosine kinase inhibitor suppresses IL-12 production by dendritic cells and IFN-gamma production by T cells [Jung 2007b]; (2R,3S,4E)-N-methyl-5-(4-pentylphenyl)-2-aminopent-4-ene-1,3-diol (i.e. SK1-I, BML-258, isotype-specific SphK1 inhibitor. SK1-I markedly reduces the tumor growth rate of glioblastoma xenografts, inducing apoptosis and reducing tumor vascularization, and enhances the survival of mice harboring LN229 intracranial tumors) [Kapitonov 2009]; N,N-dimethylsphingosine (suppression of SphK1 by its inhibitor, N,N-dimethylsphingosine, or siRNA results in decreased mRNA expression of TNF-alpha, IL-1beta and iNOS and release of TNF-alpha and nitric oxide in lipopolysaccharid-activated microglia) [Nayak 2009]; (R)-FTY720-OMe (isoform SphK2-selective inhibitor) [Worrell 2019]; Amgen 82 [Worrell 2019]; K145 (i.e. (5E)-3-(2-aminoethyl)-5-[3-(4-butoxyphenyl)propylidene]-1,3-thiazolidine-2,4-dione, isoform SphK2-selective inhibitor) [Worrell 2019]; PF-543 (isoform SphK1-selective inhibitor) [Worrell 2019]; SKI-II (i.e. 4-[[4-(4-chlorophenyl)thiazol-2-yl]amino]phenol; i.e. 4-[[4-(4-chlorophenyl)thiazol-2-yl]amino]phenol) [Worrell 2019]; SLC5081308 (isoform SphK2-selective inhibitor) [Worrell 2019]; SLC5091592 (isoform SphK2-selective inhibitor) [Worrell 2019]; SLC5111312 [Worrell 2019]; SLP7111228 (isoform SphK1-selective inhibitor) [Worrell 2019]
Ki in Mus musculus: 0.012 mM for N,N-dimethylsphingosine [Liu 2000]
IC50 in Mus musculus: 200 mM for NaCl (IC50 200 mM) [Liu 2000]; 200 mM for KCl (IC50 200 mM) [Liu 2000]
KM in Mus musculus: 0.0034 mM for D-(+)-erythro-sphinganine [Liu 2000]; kinetics, recombinant wild-type and mutant enzymes [Yokota 2004]; 0.01 mM for sphingosine (pH 7.4, 37°C, recombinant wild-type enzyme and mutant E181Q) [Yokota 2004]; 0.026 mM for sphingosine (pH 7.4, 37°C, recombinant mutant E179Q) [Yokota 2004]; 0.037 mM for sphingosine (pH 7.4, 37°C, recombinant mutant D175N) [Yokota 2004]; 0.063 mM for ATP (pH 7.4, 37°C, recombinant mutant E179Q) [Yokota 2004]; 0.072 mM for ATP (pH 7.4, 37°C, recombinant wild-type enzyme) [Yokota 2004]; 0.077 mM for ATP (pH 7.4, 37°C, recombinant mutant D175N) [Yokota 2004]; 0.088 mM for ATP (pH 7.4, 37°C, recombinant mutant D177N) [Yokota 2004]; 0.095 mM for ATP (pH 7.4, 37°C, recombinant mutant E181Q) [Yokota 2004]; 0.108 mM for sphingosine (pH 7.4, 37°C, recombinant mutant D177N) [Yokota 2004]; kinetics, isozymes SPHK1 and SPHK2 [Billich 2003]; 0.013 mM for sphingosine (pH 7.4, 30°C, recombinant isozyme SPHK1a) [Billich 2003]; 0.013 mM for sphingosine (pH 7.4, 30°C, recombinant isozyme SPHK2) [Billich 2003]; 0.024 mM for FTY720 (pH 7.4, 30°C, recombinant isozyme SPHK2) [Billich 2003]; 0.692 mM for FTY720 (about, pH 7.4, 30°C, recombinant isozyme SPHK1a) [Billich 2003]
Specific activity in Mus musculus: 0.000002 µmol/min/mg (skeletal muscle homogenate) [Fukuda 2003]; 0.00003 µmol/min/mg (liver homogenate) [Fukuda 2003]; 0.00004-0.00005 µmol/min/mg (homogenates of kidney, colon, stomach, pancreas, and heart) [Fukuda 2003]; 0.00006-0.00007 µmol/min/mg (homogenates of testis, brain, and platelet) [Fukuda 2003]; 0.00009 µmol/min/mg (homogenates of small intestine and spleen) [Fukuda 2003]; 0.00016 µmol/min/mg (thymus homogenate) [Fukuda 2003]; 0.00024 µmol/min/mg (lung homogenate) [Fukuda 2003]; Vmax of recombinant wild-type and mutant enzymes [Yokota 2004]; Vmax of different splicing variants of both isozymes [Billich 2003]; 0.000018 µmol/min/mg (sperm acrosome, SPHK1) [Matsumoto 2005]
Function in Mus musculus: physiological function (isoform SphK1 deficient SphK1-/- mice are much more susceptible to lipopolysaccharide-induced lung injury than wild-type. Overexpression of wild-type SphK1 in lungs protects SphK1-/- mice from lung injury and attenuates the severity of the response to lipopolysaccharide. Overexpression of a ShpK1 kinase-dead mutant in SphK1-/- mouse lungs further exacerbates the response to lipopolysaccharide as well as the extent of lung injury. Wild-type isoform SphK2 overexpression also fails to provide protection and augments the degree of lipopolysaccharide-induced lung injury) [Wadgaonkar 2009]; physiological function (activation of Gq protein-coupled receptors induces a profound, rapid and long-lasting translocation of isoform SphK1 to the plasma membrane. Classical Gq signalling pathways, or phosphorylation at Ser225, phospholipase D and Ca2+/calmodulin are not involved in M3 receptor-induced SphK1 translocation in HEK-293 cells. Translocation is associated with Sphingosine 1-phosphate receptor internalization, which is dependent on catalytic activity of SphK1 and sphingosine 1-phosphate receptor binding and thus results from S1P receptor cross-activation) [Ter Braak 2009]; physiological function (wild-type mesangial cells respond to staurosporine with increased DNA fragmentation and caspase-3 processing, which is enhanced in SK1-/- cells. SK2-/- cells are highly resistant to staurosporine-induced apoptosis. The basal phosphorylation and activity of the anti-apoptotic protein kinase B and of its substrate Bad are decreased in SK1-/- but not in SK2-/- cells. Upon staurosporine treatment, phosphorylation of protein kinase B and Bad decrease in wild-type and SK1-/- cells, but remain high in SK2-/- cells. The anti-apoptotic Bcl-XL is significantly upregulated in SK2-/- cells) [Hofmann 2008]; physiological function (mice depleted of isoform SK1 have increased vascular leakiness, whereas mice transgenic for SK1 in endothelial cells show attenuation of leakiness) [Li 2008a]; physiological function (a short period of ischaemic postconditioning protects wild-type mouse hearts against ischaemia/reperfusion injury. The cardiac protection induced by postcondition is abrogated in SphK1-KO mouse hearts) [Jin 2008]; physiological function (in cardiac fibroblasts, sphingosine 1-phosphate increases alpha-smooth muscle actin and collagen expression in a S1P2 receptor- and Rho-kinase-dependent manner. TGF-beta increases sphingosine kinase 1 expression and activity. TGF-beta-stimulated collagen production is inhibited by SphK1 or S1P2 siRNA, a SphK inhibitor, and an anti-S1P monoclonal antibody) [Gellings Lowe 2009]
Function in Mus musculus: physiological function (SPHK1-transgenic mice overexpress SPHK1 in diverse tissues, with a nearly 20fold increase in enzymatic activity. The transgenic mice grow normally with normal blood chemistry, cell counts, heart rate, and blood pressure. Transgenic mice with high but not low expression levels of SPHK1 develop progressive myocardial degeneration and fibrosis, with upregulation of embryonic genes, elevated RhoA and Rac1 activity, stimulation of Smad3 phosphorylation, and increased levels of oxidative stress markers. Treatment of juvenile transgenic mice with pitavastatin, or deletion of S1P3, a major myocardial S1P receptor subtype both inhibit cardiac fibrosis with concomitant inhibition of SPHK1-dependent Smad-3 phosphorylation. In addition, the anti-oxidant N-2-mercaptopropyonylglycine, also inhibits cardiac fibrosis. In in vivo ischaemia/reperfusion injury, the size of myocardial infarct is 30% decreased in SPHK1-transgenic mice compared with wild-type mice) [Takuwa 2010]; physiological function (in contrast to wild-type mice, Sphk1-/- mice show markedly enhanced pulmonary edema formation in response to lipopolysaccharide and PAR-1 activation. Increased SPHK1 activity and decreased intracellular S1P concentration precede the onset of lung microvascular barrier recovery. Knockdown of SPHK1 decreases basal sphingosine 1-phoshate production and Rac1 activity but increases basal endothelial permeability. In SPHK1-depleted cells, PAR-1 activation fails to induce Rac1 activation but augments RhoA activation and endothelial hyperpermeability response. Knockdown of S1P1 receptor in endothelial cells also enhances the increase in endothelial permeability following PAR-1 activation. Sphingosine 1-phosphate treatment of Sphk1-/- lungs or SPHK1-deficient endothelial cells restores endothelial barrier function) [Tauseef 2008]; physiological function (SK1-/- mice treated with dextran sulfate sodium have significantly less blood loss, weight loss, colon shortening, colon histological damage, and splenomegaly than wild-type mice. SK1-/- mice have no systemic inflammatory response, and wild-type but not SK1-/- mice treated with dextran sulfate sodium have significant increases in blood sphingosine 1-phosphate levels, colon SK1 message and activity, and colon neutrophilic infiltrate. Unlike wild-type mice, SK1-/- mice fail to show colonic COX-2 induction despite an exaggerated TNF-alpha response) [Snider 2009]; physiological function (SphK1-/- mice subjected to azoxymethane treatment have significantly less aberrant crypt foci formation and significantly reduced colon cancer development than wild-type) [Kawamori 2009]
Function in Mus musculus: physiological function (when sphingosine kinase 1 is deleted in Sandhoff disease mice, a prototypical neuronopathic lysosomal storage disorder, a milder disease course occurs, with decreased proliferation of glial cells and less-pronounced astrogliosis. A similar result of milder disease course and reduced astroglial proliferation is obtained by deletion of the gene for the S1P(3) receptor, a G protein-coupled receptor enriched in astrocytes) [Wu 2008]; physiological function (in SPHK1-deficient mice, absence of the enzyme abrogates MCP-1 production induced in dermal microvascular endothelial cells upon treatment with thrombin or PAR-1 activating peptide) [Billich 2009]; physiological function (SphK activity, SphK1 protein content and sphingosine 1-phosphate formation are enhanced in myoblasts that became confluent as well as in differentiating cells. Enforced expression of SphK1 reduces the myoblast proliferation rate, enhances the expression of myogenic differentiation markers and anticipates the onset of differentiated muscle phenotype. Down-regulation of SphK1 by specific silencing byRNA interference or overexpression of a catalytically inactive SphK1, significantly increases cell growth and delays the beginning of myogenesis. Exogenous addition of sphingosine 1-phosphate rescues the biological processes. Stimulation of myogenesis in SphK1-overexpressing myoblasts is abrogated by treatment with short interfering RNA specific for S1P2 receptor) [Meacci 2008]; physiological function (in a murine collagen-induced arthritis model, prophylactic i.p. administration of SphK1 siRNA significantly reduces the incidence, disease severity, and articular inflammation compared with control siRNA recipients. Treatment of SphK1 siRNA also down-regulates serum levels of sphingosine 1-phosphate, IL-6, TNF-alpha, IFN-gamma, and IgG2a anticollagen Ab. Ex vivo analysis demonstrates significant suppression of collagen-specific proinflammatory/Th1 cytokine IL-6, TNF-alpha, IFN-gamma release in SphK siRNA-treated mice. Mice received with SphK2 siRNA develop more aggressive disease, higher serum levels of IL-6, TNF-alpha, and IFN-gamma, and proinflammatory cytokine production to collagen in vitro when compared with control siRNA recipients) [Lai 2009]; physiological function (the knockdown of SphK1 by siRNA in mast cells inhibits several signaling mechanisms and effector functions, triggered by FcepsilonRI stimulation and including Ca2+ signals, NFkappaB activation, degranulation, cytokine/chemokine, and eicosanoid production. Silencing SphK2 has no effect at all. Silencing SPHK1 in vivo, in different strains of mice, strongly inhibits mast cell-mediated anaphylaxis, including inhibition of vascular permeability, tissue mast cell degranulation, changes in temperature, and serum histamine and cytokine levels, whereas silencing SPHK2 has no effect and the mice develop anaphylaxis. In mast cells derived from SPHK1-/- and SPHK2-/- mice, the calcium response and degranulation, triggered by FcepsilonRI-cross-linking, is not different from that triggered in wild-type cells. IgE-mediated anaphylaxis in the knockout mice shows similar levels in temperature changes and serum histamine to that from wild-type mice) [Pushparaj 2009]
Function in Mus musculus: physiological function (suppression of SphK1 by its inhibitor, N,N-dimethylsphingosine, or siRNA results in decreased mRNA expression of TNF-alpha, IL-1beta and iNOS and release of TNF-alpha and nitric oxide in lipopolysaccharid-activated microglia) [Nayak 2009]; physiological function (siRNA of SPHK1 inhibits cell proliferation of v-Src-transformed NIH-3T3 cells) [Sobue 2008b]; physiological function (knock-down of SK1 using siRNA is able to inhibit the TNF but not the lipopolysaccharide inflammatory response. Knock-down of SK1 enhances both TNF- and lipopolysaccharide-induced apoptosis) [Hammad 2008]; physiological function (renal ischemia-reperfusion injury induces isoform SK1, but not SK2, in the kidneys. Knockout or pharmacological inhibition of isoform SK1 increases injury after renal ischemia-reperfusion injury) [Park 2011]; malfunction (activation-dependent increase of intracellular Ca2+ concentration, degranulation (release of alpha and dense granules), integrin alphaIIbbeta3 activation, and aggregation are all significantly increased in enzyme-deficient sphk1-/- platelets compared with wild-type sphk1+/+ platelets. While platelet adhesion and thrombus formation under arterial shear rates are significantly augmented in Sphk1-deficient platelets, bleeding time and blood count are unaffected in sphk1-/- mice) [Muenzer 2014]; physiological function (sphingosine kinase 1 is a powerful negative regulator of platelet function counteracting degranulation, aggregation, and thrombus formation. In mast cells, intracellular Ca2+ is rapidly and transiently increased by spingosine kinase 1. Sphingosine 1-phosphate mobilizes intracellular Ca2+ in mast cells in an inositol triphosphate-dependent manner. In other cell types, sphingosine kinases regulate intracellular Ca2+ by influencing voltage-gated Ca2+ channels or by activating the store-operated calcium entry. Sphingosine kinases and sphingosine 1-phosphate further regulate platelet formation by megakaryopoiesis. They are effective by upregulating Src family kinases in megakaryocytes. Megakyocytes express the S1P multifunctional receptor S1pr1, and S1P signaling is an important prerequisite for proper thrombopoesis) [Muenzer 2014]; malfunction (single SK1 and SK2 knockout mouse models show little phenotypic change) [Baker 2013]; metabolism (the interconversion of sphingosine and sphingosine1-phosphate is mediated in the forward direction by sphingosine kinase and in the opposing way by specific sphingosine 1-phosphate phosphatases and less specific lipid phosphate phosphatases) [Baker 2013]
Function in Mus musculus: analysis of the catalytic mechanism of the enzyme [Baker 2013]; physiological function (D-erythro-sphingosine 1-phosphate elicits numerous cellular responses via a family of G-protein coupled receptors, as well as intracellular effectors) [Baker 2013]; malfunction (isoform SPHK1 deletion reduces endoplasm reticulum stress and alleviates inflammation response in hydrogen peroxide-treated cells) [Zhang 2020]; physiological function (isofom SPHK1 upregulation, induced by hydrogen peroxide, is responsible for cerebral IR injury through inducing endoplasm reticulum stress and inflammation response in a manner working through the nuclear factor-kappaB signaling pathway) [Zhang 2020]

Enzyme: EC 2.7.1.91: sphinganine kinase.
Protein in Mus musculus: studied in [Mazurek 1994, Ancellin 2002, Vann 2002, Matsumoto 2005, Jin 2007, Nishiuma 2008, Jung 2007a, Jung 2007b, Kim 2007, Wadgaonkar 2009, Martin 2009, Hofmann 2008, Foss 2009, Li 2008a, Kapitonov 2009, Jin 2008, Gellings Lowe 2009, Takuwa 2010, Tauseef 2008, Snider 2009, Kawamori 2009, Wu 2008, Billich 2009, Haberberger 2009, Meacci 2008]; studied in [Lai 2009, Pushparaj 2009, Hong 2008, Ren 2009, Nayak 2009, Sobue 2008b, Hammad 2008, Kono 2010, Park 2011]; Sphk2 (Q9JIA7) (SPHK2) [Liu 2000]; male C57BL mice, 2 isozymes SPHK1 and SPHK2, isozyme SPHK1 exists in 2 splicing variants a and b [Fukuda 2003]; 2 isozymes SPHK1 and SPHK2 [Kee 2005, Baumruker 2005]; Sphk1 (Q8CI15) (isozyme SK1 splicing variant a) [Yokota 2004]; Sphk1 (O88885), Sphk2 (Q9JIA7) (Sphk1 (O88885): isozyme SPHK1; 2 isozymes SPHK1 and SPHK2, several splicing variants; Sphk2 (Q9JIA7): isozyme SPHK2; 2 isozymes SPHK1 and SPHK2, several splicing variants) [Billich 2003]; Sphk1 (Q8CI15) [Kono 2007, Soldi 2007, Taha 2006a, Leclerq 2006, Kihara 2006, Kusner 2007, Kohno 2006, Muenzer 2014, Zhang 2020]; Sphk2 (Q9JIA7) [Zemann 2006, Blondeau 2007]; isoform SphK1a [Ter Braak 2009]; Sphk1 (Q8CI15), Sphk2 (Q9JIA7) (Sphk1 (Q8CI15): sphingosine kinase isoform 1; Sphk2 (Q9JIA7): sphingosine kinase isoform 2) [Baker 2013]; Sphk1 (Q8CI15), Sphk2 (Q9JIA7) [Worrell 2019]

References:
[Mazurek 1994] Mazurek, N.; Megidish, T.; Hakomori, S.; Igarashi, Y. Regulatory effect of phorbol esters on sphingosine kinase in BALB/C 3T3 fibroblasts (variant A31): Demonstration of cell type-specific response--a preliminary note (1994), Biochem. Biophys. Res. Commun., 198, 1-9.
[Ancellin 2002] Ancellin, N.; Colmont, C.; Su, J.; Li, Q.; Mittereder, N.; Chae, S.S.; Stefansson, S.; Liau, G.; Hla, T. Extracellular export of sphingosine kinase-1 enzyme. Sphingosine 1-phosphate generation and the induction of angiogenic vascular maturation (2002), J. Biol. Chem., 277, 6667-6675.
[Vann 2002] Vann, L.R.; Payne, S.G.; Edsall, L.C.; Twitty, S.; Spiegel, S.; Milstien, S. Involvement of sphingosine kinase in TNF-alpha-stimulated tetrahydrobiopterin biosynthesis in C6 glioma cells (2002), J. Biol. Chem., 277, 12649-12656.
[Liu 2000] Liu, H.; Sugiura, M.; Nava, V.E.; Edsall, L.C.; Kono, K.; Poulton, S.; Milstien, S.; Kohama, T.; Spiegel, S. Molecular cloning and functional characterization of a novel mammalian sphingosine kinase type 2 isoform (2000), J. Biol. Chem., 275, 19513-19520.
[Fukuda 2003] Fukuda, Y.; Kihara, A.; Igarashi, Y. Distribution of sphingosine kinase activity in mouse tissues: contribution of SPHK1 (2003), Biochem. Biophys. Res. Commun., 309, 155-160.
[Kee 2005] Kee, T.H.; Vit, P.; Melendez, A.J. Sphingosine kinase signalling in immune cells (2005), Clin. Exp. Pharmacol. Physiol., 32, 153-161.
[Yokota 2004] Yokota, S.; Taniguchi, Y.; Kihara, A.; Mitsutake, S.; Igarashi, Y. Asp177 in C4 domain of mouse sphingosine kinase 1a is important for the sphingosine recognition (2004), FEBS Lett., 578, 106-110.
[Baumruker 2005] Baumruker, T.; Bornancin, F.; Billich, A. The role of sphingosine and ceramide kinases in inflammatory responses (2005), Immunol. Lett., 96, 175-185.
[Billich 2003] Billich, A.; Bornancin, F.; Devay, P.; Mechtcheriakova, D.; Urtz, N.; Baumruker, T. Phosphorylation of the immunomodulatory drug FTY720 by sphingosine kinases (2003), J. Biol. Chem., 278, 47408-47415.
[Matsumoto 2005] Matsumoto, K.; Banno, Y.; Murate, T.; Akao, Y.; Nozawa, Y. Localization of sphingosine kinase-1 in mouse sperm acrosomes (2005), J. Histochem. Cytochem., 53, 243-247.
[Kono 2007] Kono, Y.; Nishiuma, T.; Nishimura, Y.; Kotani, Y.; Okada, T.; Nakamura, S.; Yokoyama, M. Sphingosine kinase 1 regulates differentiation of human and mouse lung fibroblasts mediated by TGF-beta1 (2007), Am. J. Respir. Cell Mol. Biol., 37, 395-404.
[Zemann 2006] Zemann, B.; Kinzel, B.; Mueller, M.; Reuschel, R.; Mechtcheriakova, D.; Urtz, N.; Bomancin, F.; Baumruker, T.; Billich, A. Sphingosine kinase type 2 is essential for lymphopenia induced by the immunomodulatory drug FTY720 (2006), Blood, 107, 1454-1458.
[Jin 2007] Jin, Z.Q.; Zhang, J.; Huang, Y.; Hoover, H.E.; Vessey, D.A.; Karliner, J.S. A sphingosine kinase 1 mutation sensitizes the myocardium to ischemia/reperfusion injury (2007), Cardiovasc. Res., 76, 41-50.
[Soldi 2007] Soldi, R.; Mandinova, A.; Venkataraman, K.; Hla, T.; Vadas, M.; Pitson, S.; Duarte, M.; Graziani, I.; Kolev, V.; Kacer, D.; Kirov, A.; Maciag, T.; Prudovsky, I. Sphingosine kinase 1 is a critical component of the copper-dependent FGF1 export pathway (2007), Exp. Cell Res., 313, 3308-3318.
[Taha 2006a] Taha, T.A.; El-Alwani, M.; Hannun, Y.A.; Obeid, L.M. Sphingosine kinase-1 is cleaved by cathepsin B in vitro: Identification of the initial cleavage sites for the protease (2006), FEBS Lett., 580, 6047-6054.
[Leclerq 2006] Leclerq, T.M.; Pitson, S.M Cellular signalling by sphingosine kinase and sphingosine 1-phosphate (2006), IUBMB Life, 58, 467-472.
[Kihara 2006] Kihara, A.; Anada, Y.; Igarashi, Y. Mouse sphingosine kinase isoforms SPHK1a and SPHK1b differ in enzymatic traits including stability, localization, modification, and oligomerization (2006), J. Biol. Chem., 281, 4532-4539.
[Kusner 2007] Kusner, D.J.; Thompson, C.R.; Melrose, N.A.; Pitson, S.M.; Obeid, L.M.; Iyer, S.S. The localization and activity of sphingosine kinase 1 are coordinately regulated with actin cytoskeletal dynamics in macrophages (2007), J. Biol. Chem., 282, 23147-23162.
[Blondeau 2007] Blondeau, N.; Lai, Y.; Tyndall, S.; Popolo, M.; Topalkara, K.; Pru, J.K.; Zhang, L.; Kim, H.H.; Liao, J.K.; Ding, K.; Waeber, C. Distribution of sphingosine kinase activity and mRNA in rodent brain (2007), J. Neurochem., 103, 509-517.
[Kohno 2006] Kohno, M.; Momoi, M.; Oo, M.L.; Paik, J.H.; Lee, Y.M.; Venkataraman, K.; Ai, Y.; Ristimaki, A.OP.; Fyrst, H.; Sano, H.; Rosenberg, D.; Saba, J.D.; Proia, R.L.; Hla1, T. Intracellular role for sphingosine kinase 1 in intestinal adenoma cell proliferation (2006), Mol. Cell. Biol., 26, 7211-7223.
[Nishiuma 2008] Nishiuma, T.; Nishimura, Y.; Okada, T.; Kuramoto, E.; Kotani, Y.; Jahangeer, S.; Nakamura, S. Inhalation of sphingosine kinase inhibitor attenuates airway inflammation in asthmatic mouse model (2008), Am. J. Physiol. Lung Cell. Mol. Physiol., 294, L1085-L1093.
[Jung 2007a] Jung, I.D.; Lee, J.S.; Kim, Y.J.; Jeong, Y.I.; Lee, C.M.; Lee, M.G.; Ahn, S.C.; Park, Y.M. Sphingosine kinase inhibitor suppresses dendritic cell migration by regulating chemokine receptor expression and impairing p38 mitogen-activated protein kinase (2007), Immunology, 121, 533-544.
[Jung 2007b] Jung, I.D.; Lee, J.S.; Kim, Y.J.; Jeong, Y.I.; Lee, C.M.; Baumruker, T.; Billlich, A.; Banno, Y.; Lee, M.G.; Ahn, S.C.; Park, W.S.; Han, J.; Park, Y.M. Sphingosine kinase inhibitor suppresses a Th1 polarization via the inhibition of immunostimulatory activity in murine bone marrow-derived dendritic cells (2007), Int. Immunol., 19, 411-426.
[Kim 2007] Kim, H.J.; Lee, Y.; Chang, E.J.; Kim, H.M.; Hong, S.P.; Lee, Z.H.; Ryu, J.; Kim, H.H. Suppression of osteoclastogenesis by N,N-dimethyl-D-erythro-sphingosine: a sphingosine kinase inhibition-independent action (2007), Mol. Pharmacol., 72, 418-428.
[Wadgaonkar 2009] Wadgaonkar, R.; Patel, V.; Grinkina, N.; Romano, C.; Liu, J.; Zhao, Y.; Sammani, S.; Garcia, J.; Natarajan, V. Differential regulation of sphingosine kinases 1 and 2 in lung injury (2009), Am. J. Physiol. Lung Cell Mol. Physiol., 296, L603-L613.
[Martin 2009] Martin, C.; Lafosse, J.M.; Malavaud, B.; Cuvillier, O. Sphingosine kinase-1 mediates androgen-induced osteoblast cell growth (2009), Biochem. Biophys. Res. Commun., 391, 669-673.
[Ter Braak 2009] Ter Braak, M.; Danneberg, K.; Lichte, K.; Liphardt, K.; Ktistakis, N.T.; Pitson, S.M.; Hla, T.; Jakobs, K.H.; Heringdorf, D.M. Ga(q)-mediated plasma membrane translocation of sphingosine kinase-1 and cross-activation of S1P receptors (2009), Biochim. Biophys. Acta, 1791, 357-370.
[Hofmann 2008] Hofmann, L.P.; Ren, S.; Schwalm, S.; Pfeilschifter, J.; Huwiler, A. Sphingosine kinase 1 and 2 regulate the capacity of mesangial cells to resist apoptotic stimuli in an opposing manner (2008), Biol. Chem., 389, 1399-1407.
[Foss 2009] Foss, F.W.; Mathews, T.P.; Kharel, Y.; Kennedy, P.C.; Snyder, A.H.; Davis, M.D.; Lynch, K.R.; Macdonald, T.L. Synthesis and biological evaluation of sphingosine kinase substrates as sphingosine-1-phosphate receptor prodrugs (2009), Bioorg. Med. Chem., 17, 6123-6136.
[Li 2008a] Li, X.; Stankovic, M.; Bonder, C.S.; Hahn, C.N.; Parsons, M.; Pitson, S.M.; Xia, P.; Proia, R.L.; Vadas, M.A.; Gamble, J.R. Basal and angiopoietin-1-mediated endothelial permeability is regulated by sphingosine kinase-1 (2008), Blood, 111, 3489-3497.
[Kapitonov 2009] Kapitonov, D.; Allegood, J.C.; Mitchell, C.; Hait, N.C.; Almenara, J.A.; Adams, J.K.; Zipkin, R.E.; Dent, P.; Kordula, T.; Milstien, S.; Spiegel, S. Targeting sphingosine kinase 1 inhibits Akt signaling, induces apoptosis, and suppresses growth of human glioblastoma cells and xenografts (2009), Cancer Res., 69, 6915-6923.
[Jin 2008] Jin, Z.Q.; Karliner, J.S.; Vessey, D.A. Ischaemic postconditioning protects isolated mouse hearts against ischaemia/reperfusion injury via sphingosine kinase isoform-1 activation (2008), Cardiovasc. Res., 79, 134-140.
[Gellings Lowe 2009] Gellings Lowe, N.; Swaney, J.S.; Moreno, K.M.; Sabbadini, R.A. Sphingosine-1-phosphate and sphingosine kinase are critical for transforming growth factor-beta-stimulated collagen production by cardiac fibroblasts (2009), Cardiovasc. Res., 82, 303-312.
[Takuwa 2010] Takuwa, N.; Ohkura, S.; Takashima, S.; Ohtani, K.; Okamoto, Y.; Tanaka, T.; Hirano, K.; Usui, S.; Wang, F.; Du, W.; Yoshioka, K.; Banno, Y.; Sasaki, M.; Ichi, I.; Okamura, M.; Sugimoto, N.; Mizugishi, K.; Nakanuma, Y.; Ishii, I.; Takamura, M.; Kaneko, S.; Kojo, S.; Satouchi, K.; Mitumori, K.; Chun, J.; Takuwa Y. S1P3-mediated cardiac fibrosis in sphingosine kinase 1 transgenic mice involves reactive oxygen species (2010), Cardiovasc. Res., 85, 484-493.
[Tauseef 2008] Tauseef, M.; Kini, V.; Knezevic, N.; Brannan, M.; Ramchandaran, R.; Fyrst, H.; Saba, J.; Vogel, S.M.; Malik, A.B.; Mehta, D. Activation of sphingosine kinase-1 reverses the increase in lung vascular permeability through sphingosine-1-phosphate receptor signaling in endothelial cells (2008), Circ. Res., 103, 1164-1172.
[Snider 2009] Snider, A.J.; Kawamori, T.; Bradshaw, S.G.; Orr, K.A.; Gilkeson, G.S.; Hannun, Y.A.; Obeid, L.M. A role for sphingosine kinase 1 in dextran sulfate sodium-induced colitis (2009), FASEB J., 23, 143-152.
[Kawamori 2009] Kawamori, T.; Kaneshiro, T.; Okumura, M.; Maalouf, S.; Uflacker, A.; Bielawski, J.; Hannun, Y.A.; Obeid, L.M. Role for sphingosine kinase 1 in colon carcinogenesis (2009), FASEB J., 23, 405-414.
[Wu 2008] Wu, Y.P.; Mizugishi, K.; Bektas, M.; Sandhoff, R.; Proia, R.L. Sphingosine kinase 1/S1P receptor signaling axis controls glial proliferation in mice with Sandhoff disease (2008), Hum. Mol. Genet., 17, 2257-2264.
[Billich 2009] Billich, A.; Urtz, N.; Reuschel, R.; Baumruker, T. Sphingosine kinase 1 is essential for proteinase-activated receptor-1 signalling in epithelial and endothelial cells (2009), Int. J. Biochem. Cell Biol., 41, 1547-1555.
[Haberberger 2009] Haberberger, R.V.; Tabeling, C.; Runciman, S.; Gutbier, B.; Koenig, P.; Andratsch, M.; Schuette, H.; Suttorp, N.; Gibbins, I.; Witzenrath, M. Role of sphingosine kinase 1 in allergen-induced pulmonary vascular remodeling and hyperresponsiveness (2009), J. Allergy Clin. Immunol., 124, 933-41.e1-9.
[Meacci 2008] Meacci, E.; Nuti, F.; Donati, C.; Cencetti, F.; Farnararo, M.; Bruni, P. Sphingosine kinase activity is required for myogenic differentiation of C2C12 myoblasts (2008), J. Cell. Physiol., 214, 210-220.
[Lai 2009] Lai, W.Q.; Irwan, A.W.; Goh, H.H.; Melendez, A.J.; McInnes, I.B.; Leung, B.P. Distinct roles of sphingosine kinase 1 and 2 in murine collagen-induced arthritis (2009), J. Immunol., 183, 2097-2103.
[Pushparaj 2009] Pushparaj, P.N.; Manikandan, J.; Tay, H.K.; Hng, S.C.; Kumar, S.D.; Pfeilschifter, J.; Huwiler, A.; Melendez, A.J. Sphingosine kinase 1 is pivotal for Fc epsilon RI-mediated mast cell signaling and functional responses in vitro and in vivo (2009), J. Immunol., 183, 221-227.
[Hong 2008] Hong, J.H.; Youm, J.K.; Kwon, M.J.; Park, B.D.; Lee, Y.M.; Lee, S.I.; Shin, D.M.; Lee, S.H. K6PC-5, a direct activator of sphingosine kinase 1, promotes epidermal differentiation through intracellular Ca2+ signaling (2008), J. Invest. Dermatol., 128, 2166-2178.
[Ren 2009] Ren, S.; Babelova, A.; Moreth, K.; Xin, C.; Eberhardt, W.; Doller, A.; Pavenstaedt, H.; Schaefer, L.; Pfeilschifter, J.; Huwiler, A. Transforming growth factor-beta2 upregulates sphingosine kinase-1 activity, which in turn attenuates the fibrotic response to TGF-beta2 by impeding CTGF expression (2009), Kidney Int., 76, 857-867.
[Nayak 2009] Nayak, D.; Huo, Y.; Kwang, W.X.; Pushparaj, P.N.; Kumar, S.D.; Ling, E.A.; Dheen, S.T. Sphingosine kinase 1 regulates the expression of proinflammatory cytokines and nitric oxide in activated microglia (2009), Neuroscience, 166, 132-144.
[Sobue 2008b] Sobue, S.; Murakami, M.; Banno, Y.; Ito, H.; Kimura, A.; Gao, S.; Furuhata, A.; Takagi, A.; Kojima, T.; Suzuki, M.; Nozawa, Y.; Murate, T. v-Src oncogene product increases sphingosine kinase 1 expression through mRNA stabilization: alteration of AU-rich element-binding proteins (2008), Oncogene, 27, 6023-6033.
[Hammad 2008] Hammad, S.M.; Crellin, H.G.; Wu, B.X.; Melton, J.; Anelli, V.; Obeid, L.M. Dual and distinct roles for sphingosine kinase 1 and sphingosine 1 phosphate in the response to inflammatory stimuli in RAW macrophages (2008), Prostaglandins Other Lipid Mediat., 85, 107-114.
[Kono 2010] Kono, Y.; Nishiuma, T.; Okada, T.; Kobayashi, K.; Funada, Y.; Kotani, Y.; Jahangeer, S.; Nakamura, S.I.; Nishimura, Y. Sphingosine kinase 1 regulates mucin production via ERK phosphorylation (2010), Pulm. Pharmacol. Ther., 23, 36-42.
[Park 2011] Park, S.W.; Kim, M.; Kim, M.; DAgati, V.D.; Lee, H.T. Sphingosine kinase 1 protects against renal ischemia-reperfusion injury in mice by sphingosine-1-phosphate1 receptor activation (2011), Kidney Int., 80, 1315-1327.
[Muenzer 2014] Muenzer, P.; Schmid, E.; Walker, B.; Fotinos, A.; Chatterjee, M.; Rath, D.; Vogel, S.; Hoffmann, S.M.; Metzger, K.; Seizer, P.; Geisler, T.; Gawaz, M.; Borst, O.; Lang, F. Sphingosine kinase 1 (Sphk1) negatively regulates platelet activation and thrombus formation (2014), Am. J. Physiol. Cell Physiol., 307, C920-C927.
[Baker 2013] Baker, D.; Pham, T.; Sparks, M. Structure and catalytic function of sphingosine kinases: analysis by site-directed mutagenesis and enzyme kinetics (2013), Biochim. Biophys. Acta, 1831, 139-146.
[Zhang 2020] Zhang, M.; Zhou, D.; Ouyang, Z.; Yu, M.; Jiang, Y. Sphingosine kinase 1 promotes cerebral ischemia-reperfusion injury through inducing ER stress and activating the NF-kappaB signaling pathway (2020), J. Cell. Physiol., 235, 6605-6614 .
[Worrell 2019] Worrell, B.L.; Brown, A.M.; Santos, W.L.; Bevan, D.R. In silico characterization of structural distinctions between isoforms of human and mouse sphingosine kinases for accelerating drug discovery (2019), J. Chem. Inf. Model., 59, 2339-2351 .